# IRF5 (interferon regulatory factor 5)

Organism: Homo sapiens
Source: OmniPath curated transcription factor targets

Targets, with the resources that list them (7):
- AZI2 (5-azacytidine induced 2): KEGG
- IFNA13 (interferon alpha 13): CollecTRI, CytReg, DoRothEA, ExTRI, GOA, KEGG, TRRUST; PMID 11303025, 12138184, 12600985, 15805103, 17301153, 18824541, 20935208, 21133648
- NAA25 (N-alpha-acetyltransferase 25, NatB auxiliary subunit): KEGG
- NCKAP1 (NCK associated protein 1): KEGG
- OSGEPL1 (O-sialoglycoprotein endopeptidase like 1): KEGG
- PDLIM7 (PDZ and LIM domain 7): CollecTRI, DoRothEA, ExTRI, TRRUST; PMID 16140744
- TNF (tumor necrosis factor): CollecTRI, CytReg, DoRothEA, GEREDB, IntAct, KEGG, SIGNOR, TRRUST; PMID 15665823, 18332133, 20237317, 20935208, 21240265
